Pathway: tRNA-queuosine biosynthesis
Organism: Streptococcus pyogenes serotype M12 (strain MGAS2096)

Class: tRNA modification

Member: S-adenosylmethionine:tRNA ribosyltransferase-isomerase, gene queA (MGAS2096_Spy1206), UniProt Q1JB00, EC 2.4.99.17
  7-aminomethyl-7-carbaguanosine(34) in tRNA + S-adenosyl-L-methionine = epoxyqueuosine(34) in tRNA + adenine + L-methionine + 2 H(+) [RHEA:32155]
  Location: Cytoplasm
  Function: Transfers and isomerizes the ribose moiety from AdoMet to the 7-aminomethyl group of 7-deazaguanine (preQ1-tRNA) to give epoxyqueuosine (oQ-tRNA).
  Evidence for the pathway: by sequence model
Member: Queuine tRNA-ribosyltransferase, gene tgt (MGAS2096_Spy0186), UniProt Q1JDS0, EC 2.4.2.29
  7-aminomethyl-7-carbaguanine + guanosine(34) in tRNA = 7-aminomethyl-7-carbaguanosine(34) in tRNA + guanine [RHEA:24104]
  Cofactors: Zn(2+)
  Function: Catalyzes the base-exchange of a guanine (G) residue with the queuine precursor 7-aminomethyl-7-deazaguanine (PreQ1) at position 34 (anticodon wobble position) in tRNAs with GU(N) anticodons (tRNA-Asp, -Asn, -His and -Tyr). Catalysis occurs through a double-displacement mechanism. The nucleophile active site attacks the C1' of nucleotide 34 to detach the guanine base from the RNA, forming a covalent enzyme-RNA intermediate. The proton acceptor active site deprotonates the incoming PreQ1, allowing a nucleophilic attack on the C1' of the ribose to form the product. After dissociation, two additional enzymatic reactions on the tRNA convert PreQ1 to queuine (Q), resulting in the hypermodified nucleoside queuosine (7-(((4,5-cis-dihydroxy-2-cyclopenten-1-yl)amino)methyl)-7-deazaguanosine).
  Evidence for the pathway: by sequence model
